swainsonine biosynthetic gene cluster (FunBGCs FBGC00328)

Organism: Metarhizium robertsii ARSEF 23
Core enzymes: NRPS-PKS

Genes, in cluster order
- swnH2 (MAA_08623; XP_007824812.1): 2OG-Fe(II)-dependent dioxygenase SwnH2
- swnK (MAA_08622; XP_007824811.1): nonribosomal peptide synthetase-polyketide synthase SwnK
- swnR (MAA_08621; XP_007824810.1): short-chain dehydrogenase/reductase SwnR
- swnN (MAA_08620; XP_007824809.1): short-chain dehydrogenase/reductase SwnN
- swnT (MAA_08619; XP_007824808.2): major facilitator superfamily transporter SwnT
- swnH1 (MAA_08618; XP_007824807.1): 2OG-Fe(II)-dependent dioxygenase SwnH1
- swnA (MAA_08617; XP_007824806.2): aminotransferase SwnA

References: PMID 28381497, doi:10.1534/g3.117.041384